Kinetic measurements of one enzymatic reaction
Homo sapiens: enzyme, SLC22A1 (O15245). Source: Amino acids in transmembrane helix 1 confer major functional differences between human and mouse orthologs of the polyspecific membrane transporter OCT1 (PMID 35469921).
  - forward direction
Mus musculus: enzyme, Slc22a1 (O08966). Source: Amino acids in transmembrane helix 1 confer major functional differences between human and mouse orthologs of the polyspecific membrane transporter OCT1 (PMID 35469921).
  - forward direction

Reaction: Terbutaline <-> Terbutaline (SABIO-RK)